Pathway: phosphatidylinositol phosphate biosynthesis
Organism: Rattus norvegicus (Rat)

Class: Phospholipid metabolism

Member: Phosphatidylinositol 4,5-bisphosphate 3-kinase catalytic subunit alpha isoform, gene Pik3ca, UniProt A0A0G2K344, EC 2.7.1.137, 2.7.1.153, 2.7.11.1
  a 1,2-diacyl-sn-glycero-3-phospho-(1D-myo-inositol-4,5-bisphosphate) + ATP => a 1,2-diacyl-sn-glycero-3-phospho-(1D-myo-inositol-3,4,5-trisphosphate) + ADP + H(+) [RHEA:21292]
  a 1,2-diacyl-sn-glycero-3-phospho-(1D-myo-inositol) + ATP => a 1,2-diacyl-sn-glycero-3-phospho-(1D-myo-inositol-3-phosphate) + ADP + H(+) [RHEA:12709]
  L-seryl-[protein] + ATP => O-phospho-L-seryl-[protein] + ADP + H(+) [RHEA:17989]
  1,2-dioctanoyl-sn-glycero-3-phospho-(1D-myo-inositol-4,5-bisphosphate) + ATP => 1,2-dioctanoyl-sn-glycero-3-phospho-(1D-myo-inositol-3,4,5-trisphosphate) + ADP + H(+) [RHEA:55632]
  1-octadecanoyl-2-(5Z,8Z,11Z,14Z)-eicosatetraenoyl-sn-glycero-3-phospho-1D-myo-inositol 4,5-bisphosphate + ATP => 1-octadecanoyl-2-(5Z,8Z,11Z,14Z-eicosatetraenoyl)-sn-glycero-3-phospho-(1D-myo-inositol 3,4,5-triphosphate) + ADP + H(+) [RHEA:43396]
  Evidence for the pathway: by similarity
Member: Phosphatidylinositol 4,5-bisphosphate 3-kinase catalytic subunit beta isoform, gene Pik3cb, UniProt Q9Z1L0, EC 2.7.1.153, 2.7.11.1
  a 1,2-diacyl-sn-glycero-3-phospho-(1D-myo-inositol-4,5-bisphosphate) + ATP => a 1,2-diacyl-sn-glycero-3-phospho-(1D-myo-inositol-3,4,5-trisphosphate) + ADP + H(+) [RHEA:21292]
  1-octadecanoyl-2-(5Z,8Z,11Z,14Z)-eicosatetraenoyl-sn-glycero-3-phospho-1D-myo-inositol 4,5-bisphosphate + ATP => 1-octadecanoyl-2-(5Z,8Z,11Z,14Z-eicosatetraenoyl)-sn-glycero-3-phospho-(1D-myo-inositol 3,4,5-triphosphate) + ADP + H(+) [RHEA:43396]
  L-seryl-[protein] + ATP => O-phospho-L-seryl-[protein] + ADP + H(+) [RHEA:17989]
  Location: Cytoplasm. Nucleus
  Function: Phosphoinositide-3-kinase (PI3K) phosphorylates phosphatidylinositol (PI) derivatives at position 3 of the inositol ring to produce 3-phosphoinositides. Uses ATP and PtdIns(4,5)P2 (phosphatidylinositol 4,5-bisphosphate) to generate phosphatidylinositol 3,4,5-trisphosphate (PIP3). PIP3 plays a key role by recruiting PH domain-containing proteins to the membrane, including AKT1 and PDPK1, activating signaling cascades involved in cell growth, survival, proliferation, motility and morphology. Involved in the activation of AKT1 upon stimulation by G protein-coupled receptors (GPCRs) ligands such as CXCL12, sphingosine 1-phosphate, and lysophosphatidic acid. May also act downstream receptor tyrosine kinases. Required in different signaling pathways for stable platelet adhesion and aggregation. Plays a role in platelet activation signaling triggered by GPCRs, alpha-IIb/beta-3 integrins (ITGA2B/ ITGB3) and ITAM (immunoreceptor tyrosine-based activation motif)-bearing receptors such as GP6. Regulates the strength of adhesion of ITGA2B/ ITGB3 activated receptors necessary for the cellular transmission of contractile forces. Required for platelet aggregation induced by F2 (thrombin) and thromboxane A2 (TXA2). Has a role in cell survival. May have a role in cell migration. Involved in the early stage of autophagosome formation. Modulates the intracellular level of PtdIns3P (phosphatidylinositol 3-phosphate) and activates PIK3C3 kinase activity. May act as a scaffold, independently of its lipid kinase activity to positively regulate autophagy. May have a role in insulin signaling as scaffolding protein in which the lipid kinase activity is not required. May have a kinase-independent function in regulating cell proliferation and in clathrin-mediated endocytosis. Mediator of oncogenic signal in cell lines lacking PTEN. The lipid kinase activity is necessary for its role in oncogenic transformation. Required for the growth of ERBB2 and RAS driven tumors. Also has a protein kinase activity showing autophosphorylation.
  Evidence for the pathway: by similarity
